Mechanism diagram of autophagy regulated follicular atresia
Mechanisms of follicular atresia: focus on apoptosis, autophagy, and ferroptosis. Tongqing Zhang, et al. Front Endocrinol (Lausanne). 2025;16(NA). PMC12500450, F3

Mechanism diagram of autophagy regulated follicular atresia. The AKT/mTOR signaling suppresses autophagy by downregulating the expression of LC3-II and ULK1. TUG1 in follicular cells suppresses autophagy by inhibiting MAPK/ERK pathway. IRE1 can enhance Beclin1 expression by activating XBP1S expression and HIF-1α phosphorylation, with the latter directly activating autophagy. The expression of EPG5 activates RAB7, which interacts with the VAMP7/VAMP8 complex on the lysosomal membrane, facilitating the initiation of autophagy

Possible Homo sapiens genes, matched automatically to the figure's text: MTOR, ATG3, ATG7, ULK1, XBP1, TUG1, EPG5, VAMP7, VAMP8, ATG5, BNIP3
